ATP diphosphatase
EC 3.6.1.8
Class: Hydrolases > Acting on acid anhydrides > In phosphorus-containing anhydrides
Systematic name: ATP diphosphohydrolase (diphosphate-forming)
Also called: ATPase (ambiguous); ATP pyrophosphatase; adenosine triphosphate pyrophosphatase; ATP diphosphohydrolase (ambiguous)

## Reaction
- ATP + H2O = AMP + diphosphate

## Reactions in KEGG
- ATP + H2O <=> ADP + Orthophosphate (R00086)
- ITP + H2O <=> IMP + Diphosphate (R00720)
- ATP + H2O <=> AMP + Diphosphate (R00087)
- GTP + H2O <=> GMP + Diphosphate (R00426)

## Substrates
- ATP; H2O

## Products
- AMP; diphosphate

## Pathways
- Purine metabolism (map00230)
- Metabolic pathways (map01100)

## Comment
- Also acts on ITP, GTP, CTP and UTP.

## History
- EC 3.6.1.8 created 1961

## References
- HEPPEL LA and HILMOE RJ. Mechanism of enzymatic hydrolysis of adenosinetriphosphate. J Biol Chem 202:217-26 (1953) PMID:13061448
- JOHNSON M et al. Enzymic hydrolysis of adenosine phosphates by cobra venom. Biochem J 54:625-9 (1953) PMID:13058963
